Organism: Homo sapiens
Source: CollecTRI2
Regulator class: DNA-binding transcription factor
Content: signed links from curated resources and from text mining of abstracts (ExTRI2); counts in brackets are statements of an increase or a decrease

Activated targets (16):
- VEGFA (vascular endothelial growth factor A): GEREDB; PMID 17456765
- TOP2A (DNA topoisomerase II alpha): ExTRI2 (2 up, 0 down); PMID 23222298
- CKS2 (CDC28 protein kinase regulatory subunit 2): ExTRI2; PMID 37744456
- MYC (MYC proto-oncogene, bHLH transcription factor): ExTRI2, GEREDB (5 up, 0 down); PMID 10402242, 21297662, 9096378
- ICAM1 (intercellular adhesion molecule 1): ExTRI2, GEREDB (3 up, 0 down); PMID 10781901
- DLX2 (distal-less homeobox 2): ExTRI2; PMID 25954033
- CDH1 (cadherin 1): ExTRI2; PMID 21602546
- NOS2 (nitric oxide synthase 2): ExTRI2 (4 up, 0 down); PMID 25924901
- PRKDC (protein kinase, DNA-activated, catalytic subunit): ExTRI2; PMID 23222298
- TWIST1 (twist family bHLH transcription factor 1): ExTRI2, NTNU Curated (7 up, 0 down); PMID 23091415
- YBX1 (Y-box binding protein 1): ExTRI2 (4 up, 0 down); PMID 32281175, 37744456
- DLX1 (distal-less homeobox 1): ExTRI2; PMID 25954033
- ICAM2 (intercellular adhesion molecule 2): ExTRI2; PMID 10781901
- FGF2 (fibroblast growth factor 2): ExTRI2, GEREDB (2 up, 0 down); PMID 17456765
- CD44 (CD44 molecule (IN blood group)): ExTRI2 (4 up, 0 down); PMID 26067154
- IL1B (interleukin 1 beta): ExTRI2; PMID 26208636

Repressed targets (16):
- BCL2 (BCL2 apoptosis regulator): ExTRI2 (3 up, 1 down); PMID 17854498
- BMP4 (bone morphogenetic protein 4): ExTRI2, GEREDB; PMID 15581883, 25954033
- BRCA1 (BRCA1 DNA repair associated): ExTRI2, TRRUST (0 up, 2 down); PMID 20877436
- CASP3 (caspase 3): ExTRI2; PMID 15975650
- CASP8 (caspase 8): ExTRI2; PMID 15975650
- CDKN1A (cyclin dependent kinase inhibitor 1A): ExTRI2; PMID 21297662
- CDKN2B (cyclin dependent kinase inhibitor 2B): ExTRI2; PMID 21297662
- DLX3 (distal-less homeobox 3): ExTRI2; PMID 25954033
- DLX5 (distal-less homeobox 5): ExTRI2; PMID 25954033
- DLX6 (distal-less homeobox 6): ExTRI2; PMID 25954033
- GATA1 (GATA binding protein 1): ExTRI2, GEREDB, NTNU Curated (3 up, 1 down); PMID 10402242, 9096378
- HBB (hemoglobin subunit beta): ExTRI2, HTRI, NTNU Curated (0 up, 14 down); PMID 1984681, 11707330, 11909945, 15308321, 17133428, 18656399, 37744456
- HBD (hemoglobin subunit delta): ExTRI2; PMID 11909945
- HBG1 (hemoglobin subunit gamma 1): ExTRI2; PMID 29966078
- MIR122 (microRNA 122): ExTRI2; PMID 25823567
- SNAI1 (snail family transcriptional repressor 1): ExTRI2; PMID 21602546

Targets with no sign in the literature, given a positive sign by the database's default rules (2):
- BAX (BCL2 associated X, apoptosis regulator): ExTRI2; PMID 15975650
- U2AF1 (U2 small nuclear RNA auxiliary factor 1): ExTRI2; PMID 26753961

Regulator: DLX4 (distal-less homeobox 4)
